# MLXIP (MLX interacting protein)

Organism: Homo sapiens
Source: CollecTRI
Content: signed transcription factor to target gene interactions collected from curated and text-mined resources

Activated targets (2):
- TXNIP (thioredoxin interacting protein): ExTRI, NTNU curated; PMID 18458340, 19246513, 19706488, 21192937, 21779470, 21908621
- LDHA (lactate dehydrogenase A): ExTRI, NTNU curated; PMID 16782875

Targets with no sign in the literature, counted as activated by default (4):
- hsa-miR-223-3p: ExTRI; PMID 20029046
- KIT (KIT proto-oncogene, receptor tyrosine kinase): ExTRI; PMID 21076613
- MLH1 (mutL homolog 1): ExTRI; PMID 23539435
- PFKFB3 (6-phosphofructo-2-kinase/fructose-2,6-biphosphatase 3): ExTRI; PMID 16782875
